ODQ
Type: synthetic organic

Targets:
Guanylyl cyclase, α1β1 [GUCY1A1|GUCY1B1] (inhibitor, inhibition, selective; pIC50 7.5; human; PMID 7544433)
Guanylyl cyclase, α2β1 [GUCY1A2|GUCY1B1] (inhibitor, inhibition, selective; human)